transcription factor C subunit 6
KEGG ortholog K15205
Symbol: TFC6

Functional classification
KEGG Orthology (KO) > Brite Hierarchies > Protein families: genetic information processing > Transcription machinery
Transcription machinery > Eukaryotic type > RNA polymerase III system > Basal transcription factors > TFIIIC, fungi type

Genes in model organisms
Saccharomyces cerevisiae (budding yeast): TFC6
Schizosaccharomyces pombe (fission yeast): sfc6

References
Huang Y et al. Isolation and cloning of four subunits of a fission yeast TFIIIC complex that includes an ortholog of the human regulatory protein TFIIICbeta. J Biol Chem 275:31480-7 (2000) PMID:10906331
Arrebola R et al. Tau91, an essential subunit of yeast transcription factor IIIC, cooperates with tau138 in DNA binding. Mol Cell Biol 18:1-9 (1998) PMID:9418847
